# GABA-B receptor complex
Organism: Mus musculus
Complex Portal accession: CPX-2990
Also called: metabotropic GABA receptor; G-protein-coupled GABA receptor
Assembly: Heterodimer

G-protein-coupled, metabotropic transmembrane receptor for gamma-aminobutyric acid (GABA), the major inhibitory neurotransmitter in the vertebrate brain. Linked via G-proteins to potassium channels. Ligand binding causes a conformation change that triggers signaling via guanine nucleotide-binding proteins (G proteins) and modulates the activity of down-stream effectors, such as adenylate cyclase. Signaling inhibits adenylate cyclase, stimulates phospholipase A2, activates potassium channels, inactivates voltage-dependent calcium-channels and modulates inositol phospholipid hydrolysis. Calcium is required for high affinity binding to GABA. Plays a critical role in the fine-tuning of inhibitory synaptic transmission. Pre-synaptic GABA receptor inhibits neurotransmitter release by down-regulating high-voltage activated calcium channels, whereas postsynaptic GABA receptor decreases neuronal excitability by activating a prominent inwardly rectifying potassium (Kir) conductance that underlies the late inhibitory postsynaptic potentials. Not only implicated in synaptic inhibition but also in hippocampal long-term potentiation, slow wave sleep, muscle relaxation and antinociception.

Properties: In the apo state and antagonist-bound state the two subunits only bind via their respective LB1 domains keeping the dimer in the open, inactive conformation. Antagonists bind almost exclusively to the LB1 domain of the Gabbr1 subunit. In contrast, agonist binding occurs between the LB1 and LB2 domains of the Gabbr1 subunit. It induces large conformational changes in the dimer resulting in domain closure of the ligand binding site of Gabbr1 and inter-subunit binding via both, the LB1 and LB2 domains of either subunit. Gabbr1 residues Trp-181 and His-286 are indispensible for ligand binding while Tyr-366 and Trp-394 are critical for agonist binding only. Gabbr2 mediates coupling to G proteins probably via the linker region between the transmembrane domain 3 (TM3) and the transmembrane domain 4 (TM4). Homodimers of either subunit may form, but are inactive.

Gene Ontology: potassium channel regulator activity (GO:0015459); neurotransmitter receptor activity (GO:0030594); calcium channel inhibitor activity (GO:0019855); synaptic transmission, GABAergic (GO:0051932); G protein-coupled GABA receptor complex (GO:1902712); G protein-coupled GABA receptor activity (GO:0004965); adenylate cyclase-inhibiting G protein-coupled receptor signaling pathway (GO:0007193); gamma-aminobutyric acid signaling pathway (GO:0007214)

Components:
1. Gabbr2 (Gamma-aminobutyric acid type B receptor subunit 2, UniProt Q80T41), 1 copy
2. Gabbr1 (Gamma-aminobutyric acid type B receptor subunit 1, UniProt Q9WV18), 1 copy

Ligands: Gamma-aminobutyric acid (CHEBI:16865); Baclofen (CHEBI:2972)
Disease: Susceptibility to nicotine dependence
Evidence: biological system reconstruction evidence based on orthology evidence used in manual assertion (ECO:0005544)